MNXR181387: alcohol dehydrogenase [NAD(P)+]

Reaction: (S)-propane-1,2-diol (MNXM1255) + NADP(+) (MNXM5) = H(+) (MNXM1) + NADPH (MNXM738702) + (R)-lactaldehyde (MNXM909)
Mass and charge balanced.
Compounds:
- (S)-propane-1,2-diol (MNXM1255; chebi:29002), C3H8O2, charge 0, SMILES C[C@H](O)CO
- NADP(+) (MNXM5; chebi:58349), C21H25N7O17P3, charge -3, SMILES NC(=O)C1=CC=C[N+]([C@@H]2O[C@H](COP(=O)([O-])OP(=O)([O-])OC[C@H]3O[C@@H](N4C=NC5=C4N=CN=C5N)[C@H](OP(=O)([O-])[O-])[C@@H]3O)[C@@H](O)[C@H]2O)=C1
- H(+) (MNXM1; mnx:PROTON), H, charge 1, SMILES [H+]
- NADPH (MNXM738702; chebi:57783), C21H26N7O17P3, charge -4, SMILES NC(=O)C1=CN([C@@H]2O[C@H](COP(=O)([O-])OP(=O)([O-])OC[C@H]3O[C@@H](N4C=NC5=C4N=CN=C5N)[C@H](OP(=O)([O-])[O-])[C@@H]3O)[C@@H](O)[C@H]2O)C=CC1
- (R)-lactaldehyde (MNXM909; chebi:17167), C3H6O2, charge 0, SMILES C[C@@H](O)C=O
EC numbers: 1.1.1.71 (alcohol dehydrogenase [NAD(P)(+)])

The same reaction in each source database:
- ModelSEED rxn36052 (alcohol dehydrogenase [NAD(P)+]; ALCOHOL-DEHYDROGENASE-NADP+-RXN.c.metaexp.CPD-358_NADP_NADPH_PROPANE-1-2-DIOL; alcohol dehydrogenase [NAD(P)]; alcohol:NAD(P)+ oxidoreductase; aldehyde reductase (NADPH/NADH); retinal reductase): NADP + (S)-Propane-1,2-diol = NADPH + H+ + D-Lactaldehyde
